C1a-C1b:*-O7a:C1b-C1b; C5a-C1c:O5a+*-*+N1a:C1b+C6a-C1b+C6a
KEGG reaction class RC00420 (atom-type changes at the reaction centre, the different atoms and the matched atoms)

Substrate-product pairs:
* 2-Oxobutanoate / O-Succinyl-L-homoserine

Reactions:
* O-Succinyl-L-homoserine + H2O <=> 2-Oxobutanoate + Succinate + Ammonia (R00999)

Pathways:
* Cysteine and methionine metabolism (rn00270)
* Metabolic pathways (rn01100)

Orthologs:
* cystathionine gamma-synthase [EC:2.5.1.48] (K01739)
